Organism: Homo sapiens

Causal relations, from stimulus to outcome:
trametinib (chemical) down-regulates the activity of MEK1/2 (protein family) by chemical inhibition.
  Evidence (PMID 26347206; Homo sapiens): Trametinib (Mekinist™) is a reversible and highly selective allosteric inhibitor of MEK1 and MEK2 with anticancer activity against metastatic melanoma carrying the BRAF V600 mutation.
  Evidence (PMID 25487801; Homo sapiens, HuH-7 cell): Inhibitors of MEK1/2 (trametinib) and/or ERK1/2 (selumetinib) had the strongest and most conserved inhibitory activities, suggesting that MEK1/2 and ERK1/2 may have unique capabilities as stand-alone or combinatorial therapies for MERS-CoV infections.

trametinib (chemical) down-regulates MEK1/2 (protein family) by chemical inhibition.
  Evidence (Other; Homo sapiens; Selleck)

selumetinib (chemical) down-regulates MEK1/2 (protein family) by chemical inhibition.
  Evidence (Other; Homo sapiens; Selleck)

selumetinib (chemical) down-regulates the activity of ERK1/2 (protein family) by chemical inhibition.
  Evidence (PMID 25487801; Homo sapiens, HuH-7 cell): Inhibitors of MEK1/2 (trametinib) and/or ERK1/2 (selumetinib) had the strongest and most conserved inhibitory activities, suggesting that MEK1/2 and ERK1/2 may have unique capabilities as stand-alone or combinatorial therapies for MERS-CoV infections.

EGF (Pro-epidermal growth factor) up-regulates the activity of EGFR by binding.
  Evidence (PMID 12297050; Homo sapiens): Epidermal growth factor (egf) regulates cell proliferation and differentiation by binding to the egf receptor (egfr) extracellular region, comprising domains i-iv, with the resultant dimerization of the receptor tyrosine kinase.

EGF up-regulates EGFR by binding.
  Evidence (PMID 12648462; Homo sapiens): The mammalian ligands that bind the egf receptor (egfr [her1, erb-b1]) include egf, transforming growth factor- (tgf), heparin-binding egf-like growth factor (hb-egf), amphiregulin (ar), betacellulin (btc), epiregulin (epr), and epigen

TGFB1 (Transforming growth factor beta-1 proprotein) up-regulates the activity of TGFB1 by binding.
  Evidence (PMID 16885528; Homo sapiens): The active form of TGF-beta is a dimer stabilized by hydrophobic interactions and usually further strengthened by an intersubunit disulfide bridge.

TGFB1 up-regulates TGFBR1 by binding.
  Evidence (PMID 26194464; Homo sapiens): TGF-b ligands bind to TGF-b type II receptor (TbRII), which transphosphorylates and activates TGF-b type I receptor (TbRI).

TGFB1 up-regulates the activity of TGFBR1 by binding.
  Evidence (PMID 22326956; Homo sapiens): TGF-beta signaling mediates a wide range of biological activities in development and disease. TGF-beta ligands signal through heterodimeric type I and type II receptors (TGF-beta receptor type I [TbetaRI, also known as ALK5 and TGFBR1] and TbetaRII) that are members of the serine/threonine kinase family.
  Evidence (PMID 22703233; Homo sapiens): TGFbeta signals are transmitted via a cell surface receptor complex consisting of the TGFbeta type I receptor (TbetaRI) and TGFbeta type II receptor (TbetaRII). To initiate signal transduction, TGFbeta binds to TbetaRII, which in turn recruits TbetaRI, leading to the formation of a tetrameric receptor complex.
  Evidence (PMID 22326956; Homo sapiens): In Tgfbr2fl/fl control MEPM cells, radioactive TGF-β2 ligands (12.5 kDa) bind to TβRI (53 kDa), TβRII (70 kDa), and TβRIII (100–200 kDa, highly glycosylated molecule) and form the ligand-receptor complexes of TβRI::TGF-β2 (65.5 kDa), TβRII::TGF-β2 (82.5 kDa), and TβRIII::TGF-β2 (112.5–212.5 kDa)

Host translation inhibitor nsp1 (Replicase polyprotein 1ab, Severe acute respiratory syndrome coronavirus 2) up-regulates Apoptosis (phenotype) (indirect).
  Evidence (PMID 33188728; Homo sapiens, NCI-H1299 cell): We present here data demonstrating that among all viral proteins, Nsp1 causes the most severe viability reduction in the cells of human lung origin. We found that introduction of Nsp1, but not other viral proteins, induced apoptosis in H1299 cells

N (Nucleoprotein, Severe acute respiratory syndrome-related coronavirus) up-regulates Apoptosis (phenotype) (indirect).
  Evidence (PMID 15294014; Chlorocebus aethiops, COS-1 cell): In the present paper, we show that SARS-CoV N is capable of inducing apoptosis of COS-1 monkey kidney cells in the absence of growth factors by down-regulating ERK (extracellular-signal-regulated kinase), up-regulating JNK (c-Jun N-terminal kinase) and p38 MAPK (mitogen-activated protein kinase) pathways, and affecting their downstream effectors.
  Evidence (PMID 17453707; Chlorocebus aethiops, COS-1 cell): SARS-CoV Nucleocapsid Protein Induced Apoptosis of COS-1 Mediated by the Mitochondrial Pathway
  Evidence (PMID 16845612; Homo sapiens, lung fibroblast cell line): Co-transfection of M and N enhances the induction of apoptosis by M or N alone, which also suggests that the structural proteins of SARS-CoV may play an important role not only in the process of invasion but also in the pathogenetic process in cells.

N (Nucleoprotein, Severe acute respiratory syndrome-related coronavirus) up-regulates the activity of AP1 (complex).
  Evidence (PMID 14623261; Homo sapiens): Taken together, we have shown that the coronavirus N protein can activate AP-1 signal transduction pathway.

N (Nucleoprotein, Severe acute respiratory syndrome-related coronavirus) increases the expression of ATF2 by transcriptional regulation.
  Evidence (PMID 14623261; in vitro): The transcription factors c-Fos, FosB, CREB-1, and ATF2 were all activated by the addition of SARS-CoV N protein to the sample well

N (Nucleoprotein, Severe acute respiratory syndrome-related coronavirus) increases the expression of CREB1 by transcriptional regulation.
  Evidence (PMID 14623261; in vitro): The transcription factors c-Fos, FosB, CREB-1, and ATF2 were all activated by the addition of SARS-CoV N protein to the sample well

N (Nucleoprotein, Severe acute respiratory syndrome-related coronavirus) up-regulates the activity of JNK (protein family) (indirect).
  Evidence (PMID 15294014; Chlorocebus aethiops): Furthermore, N expression up-regulated the activity of stress-activated protein kinases, namely the JNK and p38 MAPK pathways.

N (Nucleoprotein, Severe acute respiratory syndrome-related coronavirus) up-regulates the activity of p38 (protein family) (indirect).
  Evidence (PMID 15294014; Chlorocebus aethiops, COS-7 cell): Furthermore, N expression up-regulated the activity of stress-activated protein kinases, namely the JNK and p38 MAPK pathways.

3a (ORF3a protein, Severe acute respiratory syndrome-related coronavirus) up-regulates the activity of Apoptosis (phenotype) (indirect).
  Evidence (PMID 15958670; Chlorocebus aethiops): These results indicated that the 3a protein induced apoptosis in Vero E6 cells.

3a (ORF3a protein, Severe acute respiratory syndrome-related coronavirus) up-regulates the activity of p38 (protein family) (indirect).
  Evidence (PMID 18632968; Homo sapiens, HuH-7 cell): Severe Acute Respiratory Syndrome Coronavirus 3a Protein Activates the Mitochondrial Death Pathway Through p38 MAP Kinase Activation

3b (ORF3b protein, Severe acute respiratory syndrome-related coronavirus) up-regulates the activity of Apoptosis (phenotype) (indirect).
  Evidence (PMID 16965829; Chlorocebus aethiops): Over-expression of severe acute respiratory syndrome coronavirus 3b protein induces both apoptosis and necrosis in Vero E6 cells

3b (ORF3b protein, Severe acute respiratory syndrome-related coronavirus) up-regulates the activity of MAP2K4 (indirect).
  Evidence (PMID 21561061; Homo sapiens): An enhanced phosphorylation of JNK and MEK4 was observed in cells expressing 3b ascompared to control cells expressing GFP

3b (ORF3b protein, Severe acute respiratory syndrome-related coronavirus) up-regulates the activity of AP1 (complex) (indirect).
  Evidence (PMID 21561061; Homo sapiens): SARS-CoV Accessory Protein 3b Induces AP-1 TranscriptionalActivity

3b (ORF3b protein, Severe acute respiratory syndrome-related coronavirus) up-regulates the activity of ERK1/2 (protein family) (indirect).
  Evidence (PMID 21561061; Homo sapiens): 3b Augments c-Fos Levels by Activating the ERK Pathway.   An increase of∼2.0-fold inphospho ERK (Thr-202/Tyr-204) levels in 3b-expressing Huh7cells as compared to GFP-transfected control cells (Figure 4a)was observed. This increase in phospho ERK levels was also

3b (ORF3b protein, Severe acute respiratory syndrome-related coronavirus) up-regulates the activity of JNK (protein family) (indirect).
  Evidence (PMID 21561061; Homo sapiens): An enhanced phosphorylation of JNK and MEK4 was observed in cells expressing 3b ascompared to control cells expressing GFP

7a (ORF7a protein, Severe acute respiratory syndrome-related coronavirus) up-regulates Apoptosis (phenotype) (indirect).
  Evidence (PMID 15564512; Homo sapiens, A-549 cell): 7a induces apoptosis via a caspase-dependent pathway and in cell lines derived from different organs, including lung, kidney, and liver.   The overexpression of HA-tagged 7a (7a-HA) induces apoptosis in 293T (human kidney epithelial) cells, as evidenced by an increase in caspase-3 protease activity, a hallmark of apoptosis, which is comparable to that caused by the overexpression of BAX, a proapoptotic member of the Bcl-2 family
  Evidence (PMID 17686858; Chlorocebus aethiops, Vero cell): Cells expressing the ORF7a or ORF7b protein undergo apoptosis.

7a (ORF7a protein, Severe acute respiratory syndrome-related coronavirus) up-regulates the activity of p38 (protein family) (indirect).
  Evidence (PMID 16378980; Homo sapiens, HEK-293 cell): While there is a low level of activated p38 normally found in 293T cells, expression of 7a-protein stimulated larger amounts of activated p38 during the 24-h time course.

E (Envelope small membrane protein, Severe acute respiratory syndrome-related coronavirus) up-regulates the activity of SDCBP by relocalization.
  Evidence (PMID 25122212; Chlorocebus aethiops): Overall, these results support the hypothesis that the interaction of E protein PBM with syntenin facilitates the recruitment of syntenin in the cytosol and leads to p38 MAPK activation.

E (Envelope small membrane protein, Severe acute respiratory syndrome-related coronavirus) up-regulates Apoptosis (phenotype) (indirect).
  Evidence (PMID 16048439; Homo sapiens, JURKAT cell): Overexpression of SARS-CoV E protein in T-cells promoted apoptosis

E (Envelope small membrane protein, Severe acute respiratory syndrome-related coronavirus) up-regulates the activity of p38 (protein family) (indirect).
  Evidence (PMID 25122212; Mus musculus, lung): Interestingly, an increase in p38 MAPK activation was observed during infection with viruses containing E protein PBM, similarly to what was observed in the lungs of SARS-CoV-infected mice. These results indicated that the E protein PBM is involved in p38 MAPK activation in response to SARS-CoV infection.

SDCBP (Syntenin-1) up-regulates the activity of p38 (protein family) (indirect).
  Evidence (PMID 25122212; Chlorocebus aethiops, Vero cell): Overall, these results support the hypothesis that the interaction of E protein PBM with syntenin facilitates the recruitment of syntenin in the cytosol and leads to p38 MAPK activation.

EGFR (Epidermal growth factor receptor) up-regulates the activity of EGFR by phosphorylation at Tyr1092 (TFLPVPEyINQSVPK), Tyr1069 (EDSFLQRySSDPTGA), Tyr1016 (DVVDADEyLIPQQGF), Tyr1110 (GSVQNPVyHNQPLNP), Tyr1172 (ISLDNPDyQQDFFPK), Tyr1197 (STAENAEyLRVAPQS), Tyr869 (LGAEEKEyHAEGGKV).
  Evidence (PMID 16122376; Mus musculus, 32D cell; Dimerization mediated by a beta hairpin, which protudes from the S1 domains of each ligand bound monomer): EGFR possesses three major and two minor tyrosine autophosphorylation sites located at Y1068, Y1148, Y1173, and at Y992 and Y1086 respectively. In addition, EGFR Y1114 is preceded by glutamic acid (Figure 1), which should be preferred by the EGFR kinase as indicated in previous work
  Evidence (PMID 10653583; Homo sapiens, HeLa cell; Dimerization mediated by a beta hairpin, which protudes from the S1 domains of each ligand bound monomer): After binding of epidermal growth factor (EGF), the EGF receptor (EGFR) becomes autophosphorylated via tyrosine.
  Evidence (PMID 10635327; Homo sapiens): Initially, an autophosphorylation reaction creates docking sites for several signaling proteins, including a Cbl binding site at tyrosine 1045 of EGFR.

EGFR up-regulates the activity of GRB2 by binding.
  Evidence (PMID 24697349; Homo sapiens): Adaptor protein Grb2 binds phosphotyrosines in the epidermal growth factor (EGF) receptor (EGFR) and thereby links receptor activation to intracellular signaling cascades.
  Evidence (PMID 16729043; in vitro, HeLa cell): We determined interaction partners to all cytosolic tyrosine residues of the four members of the ErbB-receptor family in an unbiased fashion by quantitative proteomics using pull-down experiments with pairs of phosphorylated and nonphosphorylated synthetic peptides. Each receptor had characteristic preferences for interacting proteins and most interaction partners had multiple binding sites on each receptor. EGFR and ErbB4 had several docking sites for Grb2, while ErbB3 was characterized by six binding sites for PI3K.
  Evidence (PMID 7518560; Mus musculus, NIH-3T3 cell): Erbb1 recruites grb2 through sh2 domain;from these studies, we concluded that grb2 binds directly to the egfr at y-1068, to a lesser extent at y-1086, and indirectly at y-1173. Egfr has six binding sites for the adapter protein grb2, and erbb4 has five, each with different binding strength several tyrosine-based motifs recruit a number of signal transducers to the phosphorylated form of erbb1 such as the adaptor proteins growth-factor-receptor bound-2 (grb2) and src-homology-2-containing (shc).

EGFR acts, with unknown effect, on GRB2 by phosphorylation at Tyr209 (TGMFPRNyVTPVNRN).
  Evidence (PMID 11726515; Homo sapiens, A-431 cell): Phosphorylation of grb2 by bcr/abl or egf receptor reduced its sh3-dependent binding to sos in vivo, but not its sh2-dependent binding to bcr/abl. Tyr209 within the c-terminal sh3 domain of grb2 was identified as one of the tyrosine phosphorylation sites

ATF2 (Cyclic AMP-dependent transcription factor ATF-2) up-regulates IL6 by transcriptional regulation (indirect).
  Evidence (PMID 20086235; Homo sapiens, macrophage): JNK phosphorylates proteins that are part of AP-1, in particular c-Jun and activating transcription factor 2 (ATF-2). With dominant-negative mutants, antisense RNA, inhibitors, and genetic ablation, it has been shown that JNK and c-Jun play a major role in IL-1–induced expression of genes encoding IL-6 and IL-8 and other IL-1–responsive genes

ATF2 up-regulates Proliferation (phenotype) (indirect).
  Evidence (PMID 22685333): ATF2 contributes to global transcription and the DNA damage response, in addition to specific transcriptional activities that are related to cell development, proliferation and death.

CREB1 (Cyclic AMP-responsive element-binding protein 1) increases the expression of BCL2 by transcriptional regulation (indirect).
  Evidence (PMID 8816467; Homo sapiens, B-lymphocyte, RAMOS cell): Induction of bcl-2 expression by phosphorylated CREB proteins during B-cell activation and rescue from apoptosis
  Evidence (PMID 10753867; Rattus norvegicus, PC-12 cell): Creb activity by akt signaling leads to increased bcl-2 promoter activity and cell survival.

CREB1 up-regulates Proliferation (phenotype) (indirect).
  Evidence (PMID 20660310; Mus musculus, lung): Beta-catenin/CBP-driven transcription is critical for maintenance of an undifferentiated/proliferative state

TGFBR1 (TGF-beta receptor type-1) up-regulates ERK1/2 (protein family) (indirect).
  Evidence (PMID 26194464; Homo sapiens): TbRI phosphorylates not only the C-termini of R-Smads but also activates various protein kinases including mitogen-activated protein kinases (MAPKs): extracellular signal regulated kinase (ERK), c-Jun N-terminal kinase (JNK) and p38 MAPK (p38), which then phosphorylate the variable linker regions of R-Smad

TGFBR1 up-regulates the activity of TRAF6 by binding.
  Evidence (PMID 18758450; Homo sapiens, HEK-293T cell): Here we report that the ubiquitin ligase (e3) traf6 interacts with a consensus motif present in tbetari. The tbetari-traf6 interaction is required for tgf-beta-induced autoubiquitylation of traf6 and subsequent activation of the tak1-p38/jnk pathway, which leads to apoptosis.
  Evidence (PMID 18922473; Homo sapiens, HEK-293 cell): We report here that TRAF6 is specifically required for the Smad-independent activation of JNK and p38 and its carboxyl TRAF homology domain physically interacts with TGF-² receptors

MAP2K4 (Dual specificity mitogen-activated protein kinase kinase 4) up-regulates the activity of JNK (protein family) by phosphorylation.
  Evidence (PMID 11062067; Homo sapiens): Here we report that mkk4 shows a striking preference for the tyrosine residue (tyr-185), and mkk7 a striking preference for the threonine residue (thr-183) in three sapk1/jnk1 isoforms tested (jnk1 alpha 1, jnk2 alpha 2 and jnk3 alpha 1).
  Evidence (PMID 21561061; Homo sapiens, HuH-7 cell): Activation of JNK pathway components in 3b-expressing cells was assessed by analyzing levels of active phosphorylated formsof JNK and its upstream kinase MEK4. An enhanced phosphor-ylation of JNK and MEK4 was observed in cells expressing 3b ascompared to control cells expressing GFP
  Evidence (PMID 8974401; Homo sapiens, COS-7 cell): A MAP kinase kinase kinase (MAPKKK), termed ASK1, was identified that activated two different subgroups of MAP kinase kinases (MAPKK), SEK1 (or MKK4) and MKK3/MAPKK6 (or MKK6), which in turn activated stress-activated protein kinase (SAPK, also known as JNK; c-Jun amino-terminal kinase) and p38 subgroups of MAP kinases, respectively.

MAP2K4 up-regulates the activity of MAP2K4 by phosphorylation at Thr261 (LVDSIAKtRDAGCRP), Ser257 (ISGQLVDsIAKTRDA).
  Evidence (PMID 9162092; in vitro): Ser221 and, to a lesser extent, Thr225 in MKK4 as necessary sites for basal and MEKK-induced autophosphorylation and activation of MKK4.

MAP2K4 up-regulates the activity of p38 (protein family) by phosphorylation.
  Evidence (PMID 7839144; Chlorocebus aethiops, COS-7 cell): Two human MAP kinase kinases (MKK3 and MKK4) were cloned that phosphorylate and activate p38 MAP kinase.

AP1 (complex: FOS, JUN) up-regulates IL6 by transcriptional regulation (indirect).
  Evidence (PMID 20086235; Homo sapiens, macrophage): JNK phosphorylates proteins that are part of AP-1, in particular c-Jun and activating transcription factor 2 (ATF-2). With dominant-negative mutants, antisense RNA, inhibitors, and genetic ablation, it has been shown that JNK and c-Jun play a major role in IL-1–induced expression of genes encoding IL-6 and IL-8 and other IL-1–responsive genes

AP1 (complex) up-regulates the activity of Immune_response (phenotype) (indirect).
  Evidence (PMID 31340499; Homo sapiens): AP-1 Transcription Factors as Regulators of Immune Responses in Cancer
  Evidence (PMID 21561061; Homo sapiens): AP-1 regulates transcription of many genes involved in viralpathogenesis, including pro-inflammatory and antiviral cytokineslike IL-6,33IL-8,34RANTES,35MCP-1,19interferons,9etc., thatare characteristic of an infection. SARS pathology is the result ofan exacerbated pro-inflammatory immune response by cytokinesin the lungs of patients and in infected animal models.

AP1 (complex) up-regulates the activity of CCL2 by transcriptional regulation.
  Evidence (PMID 21561061; Homo sapiens): 3b Potentiates AP-1-Dependent MCP-1 Promoter Activity

AP1 (complex) up-regulates Proliferation (phenotype) (indirect).
  Evidence (PMID 9878062; Homo sapiens): AP‐1 proteins, including c‐Fos and c‐Jun, are prominent nuclear targets of growth factor induced signaling, making AP‐1 a candidate nuclear effector of growth factor induced proliferation.

ERK1/2 (protein family: MAPK3, MAPK1) up-regulates AP1 (complex) by phosphorylation at Thr331 (CTPVVTCtPSCTAYT), Ser374 (PSSDSLSsPTLLAL), Thr232 (GGLPEVAtPESEEAF), Thr325 (TELEPLCtPVVTCTP).
  Evidence (PMID 12972619; Homo sapiens): In a previous study we have observed that exposure of nih 3t3 cells to pdgf or serum leads to c-fos phosphorylation by erk on specific residues, thr232, thr325, thr331, and ser374, within the cooh-terminal c-fos tad we have recently shown that erk phosphorylates multiple residues within the carboxylterminal transactivation domain (tad) of c-fos, thus resulting in its increased transcriptional activity.
  Evidence (PMID 7816602; Homo sapiens): Phosphorylation of the c-fos and c-jun hob1 motif stimulates its activation capacity here we show that the hob1-containing activation domain of c-fos is stimulated by ha-ras in vivo and phosphorylated by a map kinase family member in vitro and that mutating t232 to ala abolishes both functions.

ERK1/2 (protein family) down-regulates the activity of MEK1/2 (protein family) by phosphorylation.
  Evidence (PMID 10567369; Homo sapiens, HEK-293 cell): An ERK2-binding site at the N terminus of MEK1 was reported to mediate their stable association. We examined the importance of this binding site in the feedback phosphorylation of mek1 on thr(292) and thr(386) by erk2
  Evidence (PMID 14993270; Chlorocebus aethiops, COS cell): We propose that activation of erk during adhesion creates a feedback system in which erk phosphorylates mek1 on t292, and this in turn blocks additional s298 phosphorylation in response to integrin signaling.

ERK1/2 (protein family) down-regulates EGFR by phosphorylation at Thr693 (RELVEPLtPSGEAPN).
  Evidence (PMID 10816576; Homo sapiens): It is likely that the map2 and ert kinases account for the phosphorylation of the egf receptor at thr669 (egf receptor (krel veplt669psgeapnqallr)) observed in cultured cells.Phosphorylation at ser-695 is partial and occurs only if thr-693 is phosphorylated. Phosphorylation at thr-678 and thr-693 by prkd1 inhibits egf-induced mapk8/jnk1 activation.

ERK1/2 (protein family) up-regulates ATF2 by phosphorylation at Thr69 (SVIVADQtPTPTRFL).
  Evidence (PMID 20068231; Homo sapiens): Phosphorylation of thr-69 by mapk14 and mapk11, and at thr-71 by mapk1/erk2, mapk3/erk1, mapk11, mapk12 and mapk14 in response to external stimulus like insulin causes increased transcriptional activity.

ERK1/2 (protein family) down-regulates the activity of SOS1 by phosphorylation at Ser1197 (KAYSPRYsISDRTSI), Ser1132 (TLPHGPRsASVSSIS), Ser1167 (ESAPAESsPSKIMSK).
  Evidence (PMID 20724475; Homo sapiens, lung, breast): ERK activation was sufficient for the SOS1 phosphorylation and resulting inhibition of EGF-induced Ras activation. This result also showed that SOS1 could be phosphorylated by ERK in the absence of association with EGFR at the plasma membrane, which is a phosphotyrosine-dependent process.
  Evidence (PMID 8816480; Chlorocebus aethiops, COS cell): In this report, we describe the identification of five map kinase sites (s-1137, s-1167, s-1178, s-1193, and s-1197) on hsos1Replacing the MAP kinase phosphorylation sites with alanine residues results in an increase in the binding affinity of Grb2 to hSos1

ERK1/2 (protein family) up-regulates Proliferation (phenotype) (indirect).
  Evidence (PMID 11602185; Homo sapiens, monocyte, skeletal muscle): The GM-CSF promoted cell survival and proliferation correlated with MEK-1 dependent ERK1/2, Elk-1 and CREB phosphorylation and Egr-1, c-Fos expression as well as with increased STAT-5, AP-1, c-Myb and NF-kappaB DNA-binding.
  Evidence (PMID 24743741; Homo sapiens): Activation of PDGFRα stimulates proliferation of PDGFRα(+) cells through PI3K-Akt and MEK2-MAPK signaling pathways, and aberrant accumulation of PDGFRα(+) cells was conspicuous in muscles of patients with both genetic and non-genetic muscle diseases.
  Evidence (PMID 20219869; Mus musculus): Furthermore, stimulation of myoblasts with CCL2, CCL3, or CCL4 was sufficient to induce phosphorylation and activation of ERK1/2. This outcome may be functionally important because ERK1/2 activation is a component of the pathway through which many mitogenic growth factors can stimulate cell proliferation.
  Evidence (PMID 19819937; Homo sapiens): In addition to the JAK2–STAT5 pathway, the Ras GTPase–extracellular signal-regulated kinase (Ras–ERK) pathway has also been implicated in signaling of IL-5 and is important for IL-5-dependent cell survival, proliferation and differentiation of eosinophils.
  Evidence (PMID 20219869; Homo sapiens, skeletal muscle): ERK1/2 activation is a component of the pathway through which many mitogenic growth factors can stimulate cell proliferation

ERK1/2 (protein family) down-regulates RAF1 by phosphorylation at Ser301 (SSSPNNLsPTGWSQP).
  Evidence (PMID 9922370; Homo sapiens): Mapkerk1/2 is also able to phopshorylate the egf receptor, the ras exchange factor sos, mkkkraf1, and mkkmek1. The phosphorylation of each of these proteins by mapkerk1/2 is believed to reduce their catalytic activity
  Evidence (PMID 16407412; Homo sapiens): Using mass spectrometry, we identified raf-1 phosphorylation on three sp motif sites: s289/s296/s301. These sites were phosphorylated by extracellular signal-regulated kinase (erk)-1 in vitro, and their phosphorylation in vivo was dependent on endogenous erk activity. Functionally, erk-1 expression sustains raf-1 activation in a manner dependent on raf-1 phosphorylation on the identified sites, and s289/296/301a substitution markedly decreases the in vivo activity of raf-1 s259a.

ERK1/2 (protein family) stabilizes BCL2 by phosphorylation at Ser70 (RDPVARTsPLQTPAA), Ser87 (AAAGPALsPVPPVVH), Thr56 (FSSQPGHtPHPAASR), Thr74 (ARTSPLQtPAAPGAA).
  Evidence (PMID 10677502; Chlorocebus aethiops, COS cell): Erk1 and erk2 directly phosphorylate bcl2 exclusively at ser-70.
  Evidence (PMID 10669763; Homo sapiens, HeLa cell): The results of this study reveal the following novel findings: destruction of the three putative MAP kinase sites at positions 56, 74, and 87 results in ubiquitination and subsequent degradation of the protein. Progressive inactivation of these MAP kinase sites revealed that Bcl-2 stability is mainly regulated by phosphorylation at Thr74 and Ser87, with Ser87 phosphorylation playing a predominant role. TNF-α or the MAP kinase-specific inhibitor PD98059 diminishes Ser87 phosphorylation of Bcl-2 in vivo, while activated ERK2 induces phosphorylation of Bcl-2 in vivo and in vitro.
  Evidence (PMID 10669763; Homo sapiens): The results of this study reveal the following novel findings: destruction of the three putative MAP kinase sites at positions 56, 74, and 87 results in ubiquitination and subsequent degradation of the protein. Progressive inactivation of these MAP kinase sites revealed that Bcl-2 stability is mainly regulated by phosphorylation at Thr74 and Ser87.

ERK1/2 (protein family) down-regulates SOS1 by phosphorylation at Ser1193 (QPTSKAYsPRYSISD), Ser1178 (IMSKHLDsPPAIPPR).
  Evidence (PMID 20724475; Homo sapiens): ERK activation was sufficient for the SOS1 phosphorylation and resulting inhibition of EGF-induced Ras activation. This result also showed that SOS1 could be phosphorylated by ERK in the absence of association with EGFR at the plasma membrane, which is a phosphotyrosine-dependent process.

ERK1/2 (protein family) down-regulates the activity of RAF1 by phosphorylation at Ser296 (SPSALSSsPNNLSPT), Ser289 (RSHSESAsPSALSSS).
  Evidence (PMID 15664191; Mus musculus): Here, we identify six residues of Raf-1 (S29, S43, S289, S296, S301, and S642) that become hyperphosphorylated in a manner coincident with Raf-1 inactivation.   Five of the identified sites are proline-directed targets of activated ERK, and phosphorylation of all six sites requires MEK signaling, indicating a negative feedback mechanism. Hyperphosphorylation of these six sites inhibits the Ras/Raf-1 interaction and desensitizes Raf-1 to additional stimuli. FLAG-Raf-1 phosphorylated by activated ERK2

JNK (protein family: MAPK8, MAPK9, MAPK10) up-regulates the activity of AP1 (complex) by binding.
  Evidence (PMID 24315690; Homo sapiens): In addition to the possible regulation of the transcription factor c-Jun by phosphorylation via the c-Jun N-terminal kinase (JNK) or the kinases ERK1, ERK2 and GSK3β, further signaling pathways lead to an up-regulation of c-Jun protein and thus AP-1 activity

JNK (protein family) up-regulates Apoptosis (phenotype) (indirect).
  Evidence (PMID 18931691; Homo sapiens): JNKs activate apoptotic signaling by the upregulation pro-apoptotic genes via the transactivation of specific transcription factors or by directly modulating the activities of mitochondrial pro- and anti-apoptotic proteins through distinct phosphorylation events.

JNK (protein family) up-regulates ATF2 by phosphorylation at Thr69 (SVIVADQtPTPTRFL), Thr71 (IVADQTPtPTRFLKN).
  Evidence (PMID 15916964; Homo sapiens): Phosphorylation of atf2 by jnk/p38 on thr69/71 is prerequisite to its transcriptional activities

JNK (protein family) up-regulates the activity of BCL2 by phosphorylation at Ser70 (RDPVARTsPLQTPAA).
  Evidence (PMID 11323415; in vitro): JNK1 directly phosphorylates Bcl2 at Ser70 in vitro and co-localizes with Bcl2 in mitochondrial membranes in vivo.

p38 (protein family: MAPK13, MAPK12, MAPK11, MAPK14) up-regulates ATF2 by phosphorylation.
  Evidence (PMID 10085140; Homo sapiens; inferred from 70% family members): Our results indicate that atf-2 not only directly binds to smad3/4 hetero-oligomers but also that atf-2 is phosphorylated by tgf-beta signaling via tak1 and p38. The two pathways, smad and tak1, synergistically enhance the activity of atf-2 which acts as their common nuclear target

p38 (protein family) up-regulates the activity of DDIT3 by phosphorylation.
  Evidence (PMID 8650547; in vitro): Stress-Induced Phosphorylation and Activation of the Transcription Factor CHOP (GADD153) by p38 MAP Kinase

p38 (protein family) down-regulates the activity of BCL2 by phosphorylation at Ser87 (AAAGPALsPVPPVVH).
  Evidence (PMID 19336399; Homo sapiens): The protein's reduced antiapoptotic capacity was related to phosphorylation of its threonine 56 and serine 87 residues by virally activated p38mapk

MEK1/2 (protein family: MAP2K2, MAP2K1) up-regulates the activity of ERK1/2 (protein family) by phosphorylation.
  Evidence (PMID 11730323; Mus musculus): Raf proteins have been shown to phosphorylate and activate MAPKKs (MAP kinase kinases) called MEKs (MAPK or ERK kinases) which in turn phosphorylate and activate MAPKs (MAP kinases) called ERKs

MEK1/2 (protein family) down-regulates MEK1/2 (protein family) (indirect).
  Evidence (PMID 18481201; Homo sapiens): Pd98059, a specific inhibitor of mek in addition, immunoblot and immunostaining analysis revealed that phosphorylation of erk was increased by treatment with sb203580;whereas pd98059 increased the phosphorylation of p38, which implies a seesaw-like balance between erk and p38 phosphorylation.

MEK1/2 (protein family) up-regulates ERK1/2 (protein family) by phosphorylation.
  Evidence (PMID 11971971; Homo sapiens): Mapk1 is phosphorylated by map2k1/mek1 and map2k2/mek2 on thr-185 and tyr-187 in response to external stimuli like insulin or ngf. Both phosphorylations are required for activity.

RAF1 (RAF proto-oncogene serine/threonine-protein kinase) up-regulates the activity of MEK1/2 (protein family) by phosphorylation.
  Evidence (PMID 11018021; Homo sapiens, ovary): The best characterized Raf substrates are MEK1 and MEK2. The activation of MEK1/2 by Raf is required to mediate many of the cellular responses to Raf activation, suggesting that MEK1/2 are the dominant Raf effector proteins.

RAF1 up-regulates MEK1/2 (protein family) by phosphorylation.
  Evidence (PMID 11018021; Homo sapiens; Catalyzes the concomitant phosphorylation of a threonine and a tyrosine residue in a Thr-Glu-Tyr sequence located in MAP kinases.): The best characterized Raf substrates are MEK1 and MEK2. The activation of MEK1/2 by Raf is required to mediate many of the cellular responses to Raf activation, suggesting that MEK1/2 are the dominant Raf effector proteins.

RAF1 acts, with unknown effect, on RAF1 by phosphorylation at Thr268 (PNVHMVStTLPVDSR).
  Evidence (PMID 8349614; in vitro): Furthermore, we find that Thr268 is the predominant Raf-1 residue phosphorylated in in vitro autokinase assays.

RAF1 up-regulates the activity of RAF1 by phosphorylation at Ser621 (PKINRSAsEPSLHRA).
  Evidence (PMID 19595761; Chlorocebus aethiops): We show that phosphorylation of s621 turns over rapidly and is enriched in the activated pool of endogenous raf-1. The phosphorylation on this site can be mediated by raf-1 itself but also by other kinase(s)

IL6 (Interleukin-6) up-regulates Inflammation (phenotype) (indirect).
  Evidence (PMID 18231581; Homo sapiens): Induction and over-production of proinflammatory cytokines and chemokines, such as IL-6, IL-8, TNF-a and INF-c, were considered to be main mediators in the pathogenesis of SARS

BCL2 (Apoptosis regulator Bcl-2) down-regulates Apoptosis (phenotype) (indirect).
  Evidence (PMID 1286168; Homo sapiens): Bcl-2 functions to inhibit apoptosis in a variety of in vitro and in vivo experiments, suggesting interference with a central mechanism of apoptosis

CCL2 (C-C motif chemokine 2) up-regulates Immune_response (phenotype) (indirect).
  Evidence (PMID 32283152; Homo sapiens): High levels of expression of IL-1B, IFN-γ, IP-10, and monocyte chemoattractant protein 1 (MCP-1) have been detected in patients with COVID-19. These inflammatory cytokines may activate the T-helper type 1 (Th1) cell response. Th1 activation is a key event in the activation of specific immunity.

CCL2 up-regulates Inflammation (phenotype) (indirect).
  Evidence (PMID 32446778; Homo sapiens): In this scenario,the release by immune effector cells of large amounts of pro-in-flammatory cytokines (IFNα, IFNγ, IL-1β, IL-6, IL-12, IL-18, IL-33,TNFα, TGFβ) and chemokines (CXCL10, CXCL8, CXCL9, CCL2, CCL3,CCL5) precipitates and sustains the aberrant systemic inflammatory response.

DDIT3 (DNA damage-inducible transcript 3 protein) up-regulates Apoptosis (phenotype) (indirect).
  Evidence (PMID 31226023; Homo sapiens): ATF4 also induces another bZIP protein C/EBP-homologous protein (CHOP), which is responsible for triggering apoptosis in cells under prolonged ER stress. ATF4 and CHOP further induce growth arrest and DNA damage–inducible protein 34 (GADD34),a regulatory subunit of protein phosphatase 1 (PP1) that dephosphorylates eIF2α. This negative feedback mechanism enables protein synthesis to resume after resolution of ER stress.

GRB2 (Growth factor receptor-bound protein 2) up-regulates the activity of SOS1 by relocalization.
  Evidence (PMID 10570290; Homo sapiens, U-937 cell; GRB2 associated guanine nucleotide exchange factor Sos activates Ras through the exchange of GDP for GTP): Grb2 binds and activates sos, which then activates ras, and this activates p110 independently of p85.
  Evidence (PMID 8479541; Homo sapiens; GRB2 associated guanine nucleotide exchange factor Sos activates Ras through the exchange of GDP for GTP): Furthermore, our results indicate that the interaction domains of sos1 and grb2 have evolved so as to bind ligands not with maximal strength but with specificities and affinities that maintain cooperativity. Grb2 binds and activates sos, which then activates ras, and this activates p110 independently of p85.
  Evidence (PMID 23452850; Mus musculus, embryonic cell line; GRB2 associated guanine nucleotide exchange factor Sos activates Ras through the exchange of GDP for GTP): Interaction domains of sos1/grb2 are finely tuned for cooperative control of embryonic stem cell fate.

SOS1 (Son of sevenless homolog 1) up-regulates KRAS as a guanine nucleotide exchange factor.
  Evidence (PMID 25624485; Homo sapiens; Ras proteins bind GDP/GTP and possess intrinsic GTPase activity.): Because the KRAS-GDP to KRAS-GTP transition catalyzed by the GEF, son of sevenless 1 (SOS1), represents the rate-limiting step for nucleotide exchange, disrupting the activating SOS1/KRAS protein interaction has also been the focus of drug development efforts

TRAF6 (TNF receptor-associated factor 6) up-regulates the activity of TRAF6 by ubiquitination.
  Evidence (PMID 18758450; Homo sapiens): Here we report that the ubiquitin ligase (e3) traf6 interacts with a consensus motif present in tbetari. The tbetari-traf6 interaction is required for tgf-beta-induced autoubiquitylation of traf6 and subsequent activation of the tak1-p38/jnk pathway, which leads to apoptosis.
  Evidence (PMID 17135271; Homo sapiens, HEK-293 cell): These data establish a signaling cascade in which regulated site-specific Lys-63-linked TRAF6 auto-ubiquitination is the critical upstream mediator of IKK.

TRAF6 up-regulates the activity of MAP3K7 by ubiquitination at Lys34 (NFEEIDYkEIEVEEV).
  Evidence (PMID 18758450; Homo sapiens): Intriguingly, TGF-beta-induced TRAF6-mediated Lys 63-linked polyubiquitylation of TAK1 Lys 34 correlates with TAK1 activation. Our data show that TGF-beta specifically activates TAK1 through interaction of TbetaRI with TRAF6, whereas activation of Smad2 is not dependent on TRAF6.

MAP3K7 (Mitogen-activated protein kinase kinase kinase 7) up-regulates the activity of MAP2K4 by phosphorylation.
  Evidence (PMID 9278437; Homo sapiens): Mitogen-activated protein kinase kinase 4 (mkk4)/stress-activated protein kinase/extracellular signal-regulated kinase (sek1), a dual-specificity kinase that phosphorylates and activates jnk, synergized with tak1 in activating jnk.Taken together, these results identify TAK1 as a regulator in the HPK1 --> TAK1 --> MKK4/SEK1 --> JNK kinase cascade and indicate the involvement of JNK in the TGF-beta signaling pathway.

MAP3K7 up-regulates the activity of MAP3K7 by phosphorylation at Ser192 (HMTNNKGsAAWMAPE), Thr178 (LKICDFGtACDIQTH), Thr184 (GTACDIQtHMTNNKG), Thr187 (CDIQTHMtNNKGSAA).
  Evidence (PMID 10702308; Homo sapiens): A mutant of TAK1 that lacks kinase activity is not phosphorylated either following IL-1 treatment or when coexpressed with TAB1, indicating that TAK1 phosphorylation is due to autophosphorylation. Furthermore, mutation to alanine of a conserved serine residue (Ser-192) in the activation loop between kinase domains VII and VIII abolishes both phosphorylation and activation of TAK1. These results suggest that IL-1 and ectopic expression of TAB1 both activate TAK1 via autophosphorylation of Ser-192.
  Evidence (PMID 20538596; in vitro): Analyses of phosphorylation site mutants of the activation segment indicate that autophosphorylation of Ser-192 precedes TAB1 phosphorylation and is followed by sequential phosphorylation of Thr-178, Thr-187, and finally Thr-184. Finally, we present a model for the chronological order of events governing TAB1-induced TAK1 autoactivation.

MAP3K7 up-regulates the activity of MAP2K3 by phosphorylation.
  Evidence (PMID 21902831; Homo sapiens, myoblast): TAK1 can phosphorylate and activate MAP kinase kinase 3/6 (MKK3/6), and numerous studies have demonstrated a requirement for MKK3/6 activity in the initiation of myoblast differentiation, again in a p38-dependent manner.
  Evidence (PMID 17299140; Mus musculus): Taken together, our data indicate that TAK1 and TAB1 play a pivotal role as upstream signal transducers activating the MKK3-p38 MAPK signaling cascade that leads to the induction of type I collagen expression by TGF-beta(1). In addition, our findings also suggest that TAK1 has a novel function in regulation of the steady-state protein levels of MKK3 and p38 MAPK.

MAP3K7 up-regulates the activity of MAP2K6 by phosphorylation.
  Evidence (PMID 11460167; Homo sapiens): The activity of tak1 to phosphorylate mkk6, which activates the jnk-p38 kinase pathway, is directly regulated by k63-linked polyubiquitination
  Evidence (PMID 21902831; Homo sapiens): Tak1 can phosphorylate and activate map kinase kinase 3/6 (mkk3/6), and numerous studies have demonstrated a requirement for mkk3/6 activity in the initiation of myoblast differentiation, again in a p38-dependent manner.

KRAS (GTPase KRas) up-regulates RAF1 by binding.
  Evidence (PMID 10882715; Homo sapiens): Among other effectors, active ras binds and activates the raf kinase, iniziating a kinase cascade involving serine phosporylation of mek1/2 (mapkk) and tyrosine and threonine phosphorylation of erk1/2. the raf family of proteins (raf-1, a-raf, and b-raf) is serine/threonine kinases that bind to the effector region of ras-gtp, thus inducing translocation of the protein to the plasma membrane. Once there, raf proteins are activated and phosphorylated by different protein kinases.. Association of ras with the mapk kinase kinase, raf, initiates the raf mek erk map kinase cascade.
  Evidence (PMID 16293107; Homo sapiens): Among other effectors, active ras binds and activates the raf kinase, iniziating a kinase cascade involving serine phosporylation of mek1/2 (mapkk) and tyrosine and threonine phosphorylation of erk1/2. the raf family of proteins (raf-1, a-raf, and b-raf) is serine/threonine kinases that bind to the effector region of ras-gtp, thus inducing translocation of the protein to the plasma membrane. Once there, raf proteins are activated and phosphorylated by different protein kinases.. Association of ras with the mapk kinase kinase, raf, initiates the raf mek erk map kinase cascade.

KRAS up-regulates MAP3K1 by binding.
  Evidence (PMID 7744823; Homo sapiens): Mitogen-activated protein kinase kinase kinase (mekk1) is a serine-threonine kinase that regulates sequential protein kinase pathways involving stress-activated protein kinases and mitogen-activated protein kinases. Mekk1 is activated in response to growth factor stimulation of cells and by expression of activated ras. mekk1 directly binds ras.GTP. Thus, ras interacts with protein kinases of both the raf and mekk families.

MAP2K3 (Dual specificity mitogen-activated protein kinase kinase 3) up-regulates the activity of p38 (protein family) by phosphorylation.
  Evidence (PMID 7839144; Chlorocebus aethiops, COS-7 cell): Two human MAP kinase kinases (MKK3 and MKK4) were cloned that phosphorylate and activate p38 MAP kinase.

MAP2K6 (Dual specificity mitogen-activated protein kinase kinase 6) up-regulates the activity of p38 (protein family).
  Evidence (PMID 9430721; Chlorocebus aethiops): The p38 MAP kinase kinase MKK6 is identified as a common activator of p38 alpha, p38 beta 2, and p38 gamma MAP kinase isoforms
  Evidence (PMID 10480932; Homo sapiens): P38 mitogen-activated protein kinase, and its direct activator MKK6 are rapidly activated in response to TGF-beta.

MAP2K6 up-regulates the activity of MAP2K6 by phosphorylation.
  Evidence (PMID 10347227; Homo sapiens, HEK-293 cell): However, the autocatalytic activities of both mkk6 and mkk7 were enhanced by their coexpression with either mekk3 or mekk2.

MAP3K1 (Mitogen-activated protein kinase kinase kinase 1) up-regulates the activity of MEK1/2 (protein family) by phosphorylation.
  Evidence (PMID 8131746; Mus musculus, NIH-3T3 cell): Phosphorylation at ser-218 and ser-222 by map kinase kinase kinases (raf or mekk1) positively regulates mek1 kinase activity.

MAP3K1 up-regulates the activity of MAP2K4 by phosphorylation at Thr261 (LVDSIAKtRDAGCRP).
  Evidence (PMID 9712898; Homo sapiens): The gck-ctd-mekk1 interaction is sufficiently stable to support mekk1 s phosphorylation of its substrate, sek1
  Evidence (PMID 9712898; Homo sapiens): The gck-ctd-mekk1 interaction is sufficiently stable to support mekk1 s phosphorylation of its substrate, SEK1

MAP3K1 destabilizes ERK1/2 (protein family) by polyubiquitination.
  Evidence (PMID 12049732; Homo sapiens, HEK-293 cell): ERK1/2 MAP kinases are important regulators in cellular signaling, whose activity is normally reversibly regulated by threonine-tyrosine phosphorylation. In contrast, we have found that stress-induced ERK1/2 activity is downregulated by ubiquitin/proteasome-mediated degradation of ERK1/2. The PHD domain of MEKK1, a RING finger-like structure, exhibited E3 ubiquitin ligase activity toward ERK2 in vitro and in vivo. Therefore, MEKK1 functions not only as an upstream activator of the ERK and JNK through its kinase domain, but also as an E3 ligase through its PHD domain, providing a negative regulatory mechanism for decreasing ERK1/2 activity.

MAP3K1 up-regulates MAP2K6 by phosphorylation at Thr211 (LVDSVAKtIDAGCKP).
  Evidence (PMID 9712898; Homo sapiens): Both wild type and kinase-inactive mutant rip immunoprecipitates can active mkk6 in vitrohe sapks are activated by at least two meks, sapk/erk kinase-1 (sek1, also called mapk-kinase (mkk)) and mkk7

Genes: 3a, 3b, 7a, ATF2, BCL2, CCL2, CREB1, DDIT3, E, EGF, EGFR, FOS, GRB2, IL6, JUN, KRAS, MAP2K1, MAP2K2, MAP2K3, MAP2K4, MAP2K6, MAP3K1, MAP3K7, MAPK1, MAPK10, MAPK11, MAPK12, MAPK13, MAPK14, MAPK3, MAPK8, MAPK9, N, RAF1, SDCBP, SOS1, TGFB1, TGFBR1, TRAF6, rep

Pathway: SARS-CoV MAPK PERTURBATION
SIGNOR pathway: SIGNOR-SARS-CoV-MAPK-PathwayView

Serine/threonine protein kinases MAPKs are activated following several different environmental stimuli, such as DNA damage, heat shock or pro-inflammatory cytokines. Typically MAPKs, by phosphorylating their protein substrates, regulate numerous crucial cellular processes such as proliferation, apoptosis, and immune response. This pathway describes the activation of p38, ERK, and JNK signalling occurring during Human coronavirus proteins (HCoV) infection. Activated p38 can directly or indirectly phosphorylates a wide variety of substrate proteins, including important transcription factors such as CREB, ATF2, AP1 and CHOP. Several studies have demonstrated p38 activation in Vero E6 cells infected with SARS-CoV. Similar to p38, phosphorylation of ERK and upstream kinases MKK1/2 has been observed in A549 and Vero E6 cells upon SARS-CoV infection. Likewise, phosphorylation of JNK and its upstream kinases MKK4 and MKK7 was observed in Vero E6 cells infected with SARS-CoV. Recent studies have demonstrated the involvement of Growth Factor Receptors signalling in the activation of MAPK signalling cascade during HCoV infection. This pathway also shows how the ectopic expression of HCoV proteins, such as E, N, 3a, 3b, 7a can promote p38, JNK and ERK1/2 activation.